Text mining of the figure suggests these Homo sapiens genes: PRMT5, SLK, ITCH, CFLAR, TRIM48, PPEF2, DKK3, TRAF2, USP9X, TNFAIP3
Text mining of the figure suggests these Mus musculus genes: Prmt5, Slk, Itch, Cflar, Ppef2, Dkk3, Traf2, Usp9x, Tnfaip3, da

Caption: Mechanistic regulation of ASK1 in NASH: In oxidative stress, ASK1 activity is regulated by several positive (TRAF2/6, USP9X, TRIM48, and TNFAIP3) or negative regulators (TRX, 14-3-3, CFLAR CREG, Roquin-2, and DKK3) either by PTMs such as phosphorylation, dephosphorylation, ubiquitination, deubiquitination, and methylation or by inducing conformational changes. The TRX binds to the N-terminal of ASK1 and keeps it inactive. However, TRX dissociation from ASK1 by ROS in oxidative stress conditions shifts the ASK1 towards an active state by reciprocally recruiting the TRAF2 and TRAF6. 14-3-3 binds to phosphorylated serine (S966) of ASK1 and inactivates the ASK1. Though, oxidative stress of ROS dephosphorylates the site that leads to the dissociation of 14-3-3 from ASK1, which in turn switches the ASK1 in an active state. CFLAR negatively regulates ASK1 by blocking the N-terminus-mediated dimerization of ASK1. Moreover, in oxidative stress conditions, ITCH mediated the CFLAR degradation by ubiquitinating it and activating the ASK1. CREG, DKK3, and PRMT1 are another negative regulator of ASK1 that shifts the ASK1 towards an inactive state. Even so, TRIM48 activates the ASK1 signalosome by promoting d degradation of PRMT1. Roquin-2 mediates the ASK1 proteasomal degradation by C-terminal ubiquitination of ASK1; however, this process is reversed by the USP9X or TNFAIP3. Activated ASK1 regulates downstream signaling using two main pathways. First, the ASK1-MKK4/MKK7-JNK1 pathway, and second, the ASK1-MKK3/MKK6-P38 pathway.
Paper: Crystallographic mining of ASK1 regulators to unravel the intricate PPI interfaces for the discovery of small molecule. Ashish Kumar Agrahari, et al. Comput Struct Biotechnol J. 2022;20:3734-3754. PMC9294202, F3
Pathway figure: Crystallographic mining of ASK1 regulators to unravel the intricate PPI interfaces for the discovery of small molecule
